Protein complexes predicted from mass spectrometry experiments, hu.MAP 3.0, confidence level 6 of 6 (1 is the highest)
Organism: Homo sapiens

Complex 13643.1: EPHA1, ESPNL, SMG1
Complex 13644.1: GRIA1, GRID1
Complex 13645.1: PIR, STX11, STXBP1, STXBP2, STXBP5, STX19, PDZRN3, STXBP5L
Complex 13646.1: CARD16, ARSH, HERC4
Complex 13647.1: BTN3A3, BTN3A1, TNFSF11, ATP5MC1, BTN3A2, TAOK3, EPG5
Complex 13648.1: INTS6L, INTS3, NABP1, USP28, NABP2, INIP, DIAPH3, TXLNG
Complex 13649.1: KLF5, MYLIP, TCF20, IVNS1ABP
Complex 13650.1: DDX3X, ZBTB43, TECTA, ZIC2, TTC23, CRTC1, NAGK
Complex 13651.1: PIAS2, FGF12, FAM193A, SCN5A, FGF11, GPATCH2
Complex 13652.1: GRIN3B, GRIN3A, C19orf44
Complex 13653.1: CT45A10, CT45A7, CT45A9, PTPA, PPP4R3B, PPP4R3A, PPP4R2, PLA2G2E
Complex 13654.1: UBE2C, PVR, Q1AE95, CDON, C18orf32
Complex 13655.1: CYTH3, CYTIP, CYTH1, IPCEF1, CNKSR1, CCDC120, CYTH2, FRMD4A, CYTH4, FRMD4B
Complex 13656.1: ISLR, SSTR5, ZRANB3, USP3
Complex 13657.1: ATXN1L, ATXN1, CLASRP, CIC, ZBTB18
Complex 13658.1: TBCA, USP5, NAXE, DCPH1
Complex 13660.1: PPIF, LZIC, METTL26, MIEN1, MBD5
Complex 13661.1: PCDHGA12, LTBP1, NPAP1, PCDHB14, PCDHGA9, PCDHGA8, PCDHGA7, PCDHGA4, PCDHGA3, PCDHGA10, PCDHA9, PCDHA11, PCDHAC2
Complex 13662.1: FLAD1, FSCN3
Complex 13663.1: TMEM97, TMTC2, OR10J5, B3GNT4, PCDHB8, PCDHB10, MYRF, PCDHB9, PCDHB5, PCDHB4, PCDHB3, PCDHB2, PCDHB13, PCDHGB2, PCDHGA6
Complex 13664.1: DCUN1D2, USP25
Complex 13665.1: ENOSF1, SNX20, JMJD4
Complex 13666.1: NDUFAF8, NPPB, NDUFAF5
Complex 13667.1: RBFOX3, ATP1A2, LIMK1, RXFP2
Complex 13668.1: SCN5A, FGF13, KLF12
Complex 13669.1: OSTN, PAGE5, FAM107B
Complex 13670.1: ATG2A, UBTD1
Complex 13671.1: FCGR2B, CRYM
Complex 13672.1: LNP1, B3KT37
Complex 13673.1: PLD6, P2RX4
Complex 13674.1: PQBP1, IK, SMU1, UBL5, WBP11
Complex 13675.1: SLC8A1, ACVRL1, FKBP1B, ACVR1, BMPR2, TMEM204
Complex 13676.1: TYW5, ANKRD36
Complex 13677.1: IRF2, CTSS, TEAD1, YAP1, VGLL4, TEAD4, TEAD2, IRF2BP2, IRF2BP1, TEAD3, WWTR1, IRF2BPL
Complex 13678.1: GNA14, GPR65, CYGB, DUSP22
Complex 13679.1: IL1R2, PRR30, NUDT16, COL20A1
Complex 13680.1: SHTN1, POU1F1, CDC42BPA, CDC42BPG, TTLL7, LURAP1L, CDC42BPB
Complex 13681.1: ARPP19, PPP2R2B, SERTAD2, IER5L, IER5, ATOSB, SKA3, CBLL2, SKA2, SKA1, NOL4L, CDCA4, SERTAD4, PPP2R2C, STARD10
Complex 13682.1: CHRNA3, DSE
Complex 13683.1: TTC3, PWWP3A, PLEKHN1, ASCC1, RNF214, KTI12, ELP3, HPS5
